MNXR129617: L-iditol 2-dehydrogenase

Reaction: NADH + 4-Deoxy-D-fructose = 4-Deoxy-D-sorbitol + NAD(+)
Not balanced or not checked.
Compounds:
- NADH (MNXM10; chebi:57945), C21H27N7O14P2, charge -2, SMILES NC(=O)C1=CN([C@@H]2O[C@H](COP(=O)([O-])OP(=O)([O-])OC[C@H]3O[C@@H](N4C=NC5=C4N=CN=C5N)[C@H](O)[C@@H]3O)[C@@H](O)[C@H]2O)C=CC1
- 4-Deoxy-D-fructose (MNXM166352; sabiorkM:25273), C6H12O5, charge 0, SMILES O=C(CO)[C@@H](O)C[C@H](O)CO
- 4-Deoxy-D-sorbitol (MNXM166353; sabiorkM:25237)
- NAD(+) (MNXM8; chebi:57540), C21H26N7O14P2, charge -1, SMILES NC(=O)C1=CC=C[N+]([C@@H]2O[C@H](COP(=O)([O-])OP(=O)([O-])OC[C@H]3O[C@@H](N4C=NC5=C4N=CN=C5N)[C@H](O)[C@@H]3O)[C@@H](O)[C@H]2O)=C1
EC numbers: 1.1.1.14 (L-iditol 2-dehydrogenase)

The same reaction in each source database:
- SABIO-RK 10326: NAD+ + 4-Deoxy-D-sorbitol = NADH + H+ + 4-Deoxy-D-fructose
